Reaction: NADP+ + D-Isocitrate <-> H+ + NADPH + CO2 + 2-Oxoglutarate (SABIO-RK)
MetaNetX Reaction: MNXR172657

Aspergillus nidulans: isocitrate dehydrogenase (NADP+) (EC 1.1.1.42), idpA (Q96UN7). Source: Generation and phenotypic characterization of Aspergillus nidulans methylisocitrate lyase deletion mutants: methylisocitrate inhibits growth and conidiation (PMID 16151139).
  - NADP+ + D-Isocitrate => CO2 + H+ + NADPH + 2-Oxoglutarate; cofactor Mn2+; pH 7.5; concentration(NADP+) 0.001 M, concentration(Mn2+) 0.001 M, Km(D-Isocitrate) 3.2e-05 ± 2e-06 M, concentration(D-Isocitrate) 2.5e-05 to 0.001 M
  - NADP+ + D-Isocitrate => CO2 + NADPH + 2-Oxoglutarate + H+; inhibited by (2S,3R)-3-Hydroxybutane-1,2,3-tricarboxylate; cofactor Mn2+; pH 7.5; Ki((2S,3R)-3-Hydroxybutane-1,2,3-tricarboxylate) 1.62e-06 M, concentration(D-Isocitrate) 0.000375 to 0.0015 M, concentration(NADP+) 0.001 M, concentration((2S,3R)-3-Hydroxybutane-1,2,3-tricarboxylate) 2.5e-05 M, concentration(Mn2+) 0.001 M, Km(D-Isocitrate) 0.000525 M
  - NADP+ + D-Isocitrate => CO2 + 2-Oxoglutarate + H+ + NADPH; inhibited by (2S,3R)-3-Hydroxybutane-1,2,3-tricarboxylate; cofactor Mn2+; pH 7.5; concentration(Mn2+) 0.001 M, Km(D-Isocitrate) 0.001085 M, concentration(D-Isocitrate) 0.000375 to 0.0015 M, concentration((2S,3R)-3-Hydroxybutane-1,2,3-tricarboxylate) 5e-05 M, concentration(NADP+) 0.001 M, Ki((2S,3R)-3-Hydroxybutane-1,2,3-tricarboxylate) 1.52e-06 M
  - D-Isocitrate + NADP+ => NADPH + CO2 + H+ + 2-Oxoglutarate; inhibited by (2S,3R)-3-Hydroxybutane-1,2,3-tricarboxylate; cofactor Mn2+; pH 7.5; Ki((2S,3R)-3-Hydroxybutane-1,2,3-tricarboxylate) 1.56e-06 M, Km(D-Isocitrate) 0.002075 M, concentration((2S,3R)-3-Hydroxybutane-1,2,3-tricarboxylate) 0.0001 M, concentration(Mn2+) 0.001 M, concentration(D-Isocitrate) 0.000375 to 0.0015 M, concentration(NADP+) 0.001 M
Homo sapiens: isocitrate dehydrogenase (NADP+) (EC 1.1.1.42).
  - D-Isocitrate + NADP+ => CO2 + NADPH + 2-Oxoglutarate + H+; rate law Inhibition; recombinant; pH 7.5; concentration(NADP+) 0.001 M, concentration(D-Isocitrate) 0.0002 M, Ki(5-[(1-Methyl-5-oxo-2-thioxoimidazolidin-4-ylidene)methyl]pyridin-2-one) 8.8e-06 ± 4e-07 M, concentration(unknown compound) 3e-08 M
  - NADP+ + D-Isocitrate => NADPH + H+ + 2-Oxoglutarate + CO2; rate law Inhibition; recombinant; pH 7.5; concentration(NADP+) 0.001 M, concentration(D-Isocitrate) 0.0002 M, concentration(unknown compound) 3e-08 M, Ki(5-[(5-Oxo-2-thioxoimidazolidin-4-ylidene)methyl]pyridin-2-one) 1.03e-05 ± 5e-07 M
  - NADP+ + D-Isocitrate => 2-Oxoglutarate + NADPH + CO2 + H+; rate law Inhibition; recombinant; pH 7.5; Ki(1-Benzyl-5-[(1-methyl-5-oxo-2-thioxoimidazolidin-4-ylidene)methyl]pyridin-2-one) 3.29e-05 ± 1.2e-06 M, concentration(D-Isocitrate) 0.0002 M, concentration(NADP+) 0.001 M, concentration(unknown compound) 3e-08 M
Rattus norvegicus: isocitrate dehydrogenase (NADP+) (EC 1.1.1.42), Idh1 (P41562). Source: Purification and comparative properties of isoenzymes of nicotinamide-adenine dinucleotide phosphate-isocitrate dehydrogenase from rat heart and liver (PMID 4144230).
  - NADP+ + D-Isocitrate => 2-Oxoglutarate + H+ + NADPH + CO2; tissue liver; cofactor Mn2+; rate law Michaelis-Menten; pH 7.5, 25 °C; Km(D-Isocitrate) 3e-06 M, concentration(Mn2+) 0.000161 M
  - D-Isocitrate + NADP+ => NADPH + 2-Oxoglutarate + H+ + CO2; tissue liver; cofactor Mn2+; rate law Michaelis-Menten; pH 7.5, 25 °C; Km(NADP+) 2.5e-05 M, concentration(Mn2+) 0.000161 M
Rattus norvegicus: isocitrate dehydrogenase (NADP+) (EC 1.1.1.42), Idh2 (P56574). Source: Purification and comparative properties of isoenzymes of nicotinamide-adenine dinucleotide phosphate-isocitrate dehydrogenase from rat heart and liver (PMID 4144230).
  - D-Isocitrate + NADP+ => 2-Oxoglutarate + CO2 + NADPH + H+; tissue heart; cofactor Mn2+; rate law Michaelis-Menten; pH 7.5, 25 °C; Km(D-Isocitrate) 5e-06 M, concentration(Mn2+) 0.000161 M
  - NADP+ + D-Isocitrate => H+ + NADPH + 2-Oxoglutarate + CO2; tissue heart; cofactor Mn2+; rate law Michaelis-Menten; pH 7.5, 25 °C; concentration(Mn2+) 0.000161 M, Km(NADP+) 2e-05 M